Inositol phosphates and Akt/PKB inhibition, a potential Akt/PKB feedback mechanism.Note: Adapted from Cell, 143(6), Manning BD, Insulin signaling: inositol phosphates get into the Akt, 861–863
Akt/PKB activation and insulin signaling: a novel insulin signaling pathway in the treatment of type 2 diabetes. Richard WA Mackenzie, et al. Diabetes Metab Syndr Obes. 2014;7:55-64. PMC3928478, F2

Inositol phosphates and Akt/PKB inhibition, a potential Akt/PKB feedback mechanism.Note: Adapted from Cell, 143(6), Manning BD, Insulin signaling: inositol phosphates get into the Akt, 861–863. Copyright © 2010, with permission from Elsevier.Abbreviations: IRS, insulin receptor substrate; PI3-K, class IA phosphatidylinositol 3-kinase; PIP2, phosphatidylinositol (4,5)-bisphosphate; PIP3, phosphatidylinositol 3,4,5-trisphosphate; PDK1, phosphoinositide-dependent protein kinase-1; Akt, serine/threonine protein kinase; AS160, 160 kDa Akt substrate; IP6K1, inositol hexakisphosphate kinase 1; IP6, inositol hexakisphosphate; IP7, diphosphoinositol pentakisphosphate; GLUT-4, glucose transporter 4; GSV, GLUT-4 storage vesicle; Rab-GAP, Rab-GTPase-activating protein; Rab-GDP, guanosine-50-diphosphate-loaded Rab; Rab-GTP, guanosine-50-triphosphate-loaded Rab; P, phosphorylated site.

Text mining of the figure suggests these Homo sapiens genes: IRS1, PDK1, IP6K1
